Organism: Escherichia coli (strain SE11)

Sub-pathway: AMP from ADP
Step 1 of 1: Adenylate kinase, gene adk (ECSE_0499), UniProt B6I0C6, EC 2.7.4.3
  AMP + ATP = 2 ADP [RHEA:12973]
  Location: Cytoplasm
  Function: Catalyzes the reversible transfer of the terminal phosphate group between ATP and AMP. Plays an important role in cellular energy homeostasis and in adenine nucleotide metabolism.
  Evidence for the pathway: by sequence model

Sub-pathway: AMP from adenine
Step 1 of 1: Adenine phosphoribosyltransferase, gene apt (ECSE_0494), UniProt B6I0C1, EC 2.4.2.7
  AMP + diphosphate = 5-phospho-alpha-D-ribose 1-diphosphate + adenine [RHEA:16609]
  Location: Cytoplasm
  Function: Catalyzes a salvage reaction resulting in the formation of AMP, that is energically less costly than de novo synthesis.
  Evidence for the pathway: by sequence model

Pathway: AMP biosynthesis via salvage pathway (purine metabolism) in Escherichia coli (strain SE11).
